Drug: Abacavir sulfate and lamivudine
KEGG drug D08775
Also called: Epzicom (TN)

[Properties]
* Component: Abacavir sulfate, Lamivudine

[Efficacy]
* Antiviral

[Diseases]
* HIV-1 infection

[Targets]
* HIV-1 reverse transcriptase

[Pathways of the targets]
* Viral genome structure (ko03230)
* Viral replication (ko03240)
* Viral life cycle - HIV-1 (ko03250)

[Class]
* Antiviral
* DG01890  Nucleoside reverse transcriptase inhibitor (NRTI)
* DG03107  Anti-HIV agent

[Classification]
* Anatomical Therapeutic Chemical (ATC) classification > J ANTIINFECTIVES FOR SYSTEMIC USE > J05 ANTIVIRALS FOR SYSTEMIC USE > J05A DIRECT ACTING ANTIVIRALS > J05AR Antivirals for treatment of HIV infections, combinations > J05AR02 Lamivudine and abacavir
* USP drug classification > Antivirals > Anti-HIV Combinations > Abacavir Sulfate/ Lamivudine
* Therapeutic category of drugs in Japan > 6  Agents against pathologic organisms and parasites > 62  Chemotherapeutics > 625  Antivirals > 6250  Antivirals
* Drug groups > Antiviral > DG01890  Nucleoside reverse transcriptase inhibitor (NRTI)
* Drug groups > Antiviral > DG03107  Anti-HIV agent
* Drug classes > Antiviral > DG03107  Anti-HIV agent
* Antimicrobials > Antivirals > Genome replication inhibitor > HIV reverse transcriptase inhibitor
* New drug approvals in Europe [br08329.html] > European public assessment reports (EPAR) authorised medicine

[Comment]
* Therapeutic category: 6250
* ATC code: J05AR02
* Product: D08775<JP/US>

[Cross-references]
* PubChem: 96025458
